# Pyrene-1,2-oxide
KEGG compound C18267

Properties
* Formula: C16H10O
* Exact mass: 218.0732
* Mol weight: 218.25

Reactions
* Pyrene + Oxygen <=> Pyrene-1,2-oxide + H2O (R09169, EC 1.14.-.-)
* Pyrene-1,2-oxide <=> 1-Hydroxypyrene (R09170)

Pathways
* Polycyclic aromatic hydrocarbon degradation (map00624)
* Microbial metabolism in diverse environments (map01120)

Cross-references
* PubChem: 103061449
